L-lysine degradation via saccharopine pathway in Dictyostelium discoideum (Social amoeba)

Class: Amino-acid degradation

Sub-pathway: glutaryl-CoA from L-lysine
Step 6 of 6: Dihydrolipoyllysine-residue succinyltransferase component of 2-oxoglutarate dehydrogenase complex, mitochondrial, gene odhB, UniProt Q869Y7, EC 2.3.1.61
  N(6)-[(R)-dihydrolipoyl]-L-lysyl-[protein] + succinyl-CoA = N(6)-[(R)-S(8)-succinyldihydrolipoyl]-L-lysyl-[protein] + CoA [RHEA:15213]
  Cofactors: (R)-lipoate
  Location: Mitochondrion
  Function: The 2-oxoglutarate dehydrogenase complex catalyzes the overall conversion of 2-oxoglutarate to succinyl-CoA and CO(2). It contains multiple copies of three enzymatic components: 2-oxoglutarate dehydrogenase (E1), dihydrolipoamide succinyltransferase (E2) and lipoamide dehydrogenase (E3) (By similarity).
